Reaction: 1-Phosphatidyl-1D-myo-inositol 4,5-bisphosphate(18:2(9Z,12Z)/16:1(9Z)) (MNXM1093656) + ADP (MNXM40333) = 1-Phosphatidyl-1D-myo-inositol 4-phosphate(18:2(9Z,12Z)/16:1(9Z)) (MNXM1093674) + ATP (MNXM3)
Not balanced or not checked.
Compounds:
- 1-Phosphatidyl-1D-myo-inositol 4,5-bisphosphate(18:2(9Z,12Z)/16:1(9Z)) (MNXM1093656; biggM:pail45p182n61619Z)
- ADP (MNXM40333; chebi:456216), C10H12N5O10P2, charge -3, SMILES NC1=NC=NC2=C1N=CN2[C@@H]1O[C@H](COP(=O)([O-])OP(=O)([O-])[O-])[C@@H](O)[C@H]1O
- 1-Phosphatidyl-1D-myo-inositol 4-phosphate(18:2(9Z,12Z)/16:1(9Z)) (MNXM1093674; biggM:pail4p182n61619Z)
- ATP (MNXM3; chebi:30616), C10H12N5O13P3, charge -4, SMILES NC1=NC=NC2=C1N=CN2[C@@H]1O[C@H](COP(=O)([O-])OP(=O)([O-])OP(=O)([O-])[O-])[C@@H](O)[C@H]1O

The same reaction in each source database:
- BiGG: ADP C10H12N5O10P2 + H+ + 1-Phosphatidyl-1D-myo-inositol 4,5-bisphosphate(18:2(9Z,12Z)/16:1(9Z)) = ATP C10H12N5O13P3 + 1-Phosphatidyl-1D-myo-inositol 4-phosphate(18:2(9Z,12Z)/16:1(9Z))

Names: Phosphatidylinositol-4-phosphate 5-kinase (18:2(9Z,12Z)/16:1(9Z))

Source identifiers: BiGG PI4P5K_LNA_HDE_c
MetaNetX MNXR160736
